Organism: Acinetobacter baumannii (strain ACICU)

Sub-pathway: 5-aminolevulinate from L-glutamyl-tRNA(Glu)
Step 1 of 2: Glutamyl-tRNA reductase, gene hemA (ACICU_00791), UniProt B2HUM8, EC 1.2.1.70
  (S)-4-amino-5-oxopentanoate + tRNA(Glu) + NADP(+) = L-glutamyl-tRNA(Glu) + NADPH + H(+) [RHEA:12344]
  Function: Catalyzes the NADPH-dependent reduction of glutamyl-tRNA(Glu) to glutamate 1-semialdehyde (GSA).
  Evidence for the pathway: by sequence model
Step 2 of 2: Glutamate-1-semialdehyde 2,1-aminomutase, gene hemL (ACICU_02672), UniProt B2HW19, EC 5.4.3.8
  (S)-4-amino-5-oxopentanoate = 5-aminolevulinate [RHEA:14265]
  Cofactors: pyridoxal 5'-phosphate
  Location: Cytoplasm
  Evidence for the pathway: by sequence model

Sub-pathway: coproporphyrinogen-III from 5-aminolevulinate
Step 4 of 4: Uroporphyrinogen decarboxylase, gene hemE (ACICU_02568), UniProt B2HVF8, EC 4.1.1.37
  uroporphyrinogen III + 4 H(+) = coproporphyrinogen III + 4 CO2 [RHEA:19865]
  Location: Cytoplasm
  Function: Catalyzes the decarboxylation of four acetate groups of uroporphyrinogen-III to yield coproporphyrinogen-III.
  Evidence for the pathway: by sequence model

Pathway: protoporphyrin-IX biosynthesis (porphyrin-containing compound metabolism) in Acinetobacter baumannii (strain ACICU).
